Organism: Homo sapiens

Regulation collected from pathway and interaction resources:
1. Binding partners, no direction known: CEP55 [HINT, HuRI, IntAct; PMID 34133714, 25416956, 32296183]; PRNP [Lit-BM-17, SPIKE; PMID 18482256]; PRNP [Lit-BM-17, SPIKE; PMID 18482256]

Intercellular roles and location: intracellular

Target: RBM22
Identifier: Q9NW64
Protein name: Pre-mRNA-splicing factor RBM22